Organism: Geobacter sulfurreducens (strain ATCC 51573 / DSM 12127 / PCA)

Sub-pathway: UMP from uracil
Step 1 of 1: Uracil phosphoribosyltransferase, gene upp (GSU0933), UniProt Q74EM9, EC 2.4.2.9
  UMP + diphosphate = 5-phospho-alpha-D-ribose 1-diphosphate + uracil [RHEA:13017]
  Cofactors: Mg(2+)
  Regulation: Allosterically activated by GTP.
  Evidence for the pathway: by sequence model

Pathway: UMP biosynthesis via salvage pathway (pyrimidine metabolism) in Geobacter sulfurreducens (strain ATCC 51573 / DSM 12127 / PCA).
